Causal activity model. Organism: Danio rerio.

1. activity of rraga [PMID 36044568]
   is causally upstream of or within microglial cell activation involved in immune response [PMID 36044568]

Gene products: rraga

Model: Microglial function and development enabled by rraga Drer